A lipid-related gene of Danio rerio (LIPID MAPS Proteome Database).

EC Number: 2.3.1.23
Catalytic Activity: Acetyl-CoA + 1-alkyl-sn-glycero-3- phosphocholine = CoA + 2-acetyl-1-alkyl-sn-glycero-3- phosphocholine.
Catalytic Activity: Acyl-CoA + 1-acyl-sn-glycero-3-phosphocholine = CoA + 1,2-diacyl-sn-glycero-3-phosphocholine.
Catalytic Activity: Acyl-CoA + 1-acyl-sn-glycerol 3-phosphate = CoA + 1,2-diacyl-sn-glycerol 3-phosphate.
Function: Possesses both acyltransferase and acetyltransferase activities. Activity is calcium-dependent. May catalyze the conversion of 1-acyl-sn-glycero-3-phosphocholine to 1,2-diacyl-sn- glycero-3-phosphocholine. May also cataylze the conversion of as well 1-O-alkyl-sn-glycero-3-phosphocholine to 1-O-alkyl-2-acetyl- sn-glycero-3-phosphocholine and 1-O-alkyl-2-acyl-sn-glycero-3- phosphocholine (By similarity). {ECO:0000250}.
Pathway: Lipid metabolism; phospholipid metabolism.
Similarity: Belongs to the 1-acyl-sn-glycerol-3-phosphate acyltransferase family. {ECO:0000305}.
Similarity: Contains 3 EF-hand domains. {ECO:0000255 PROSITE- ProRule:PRU00448}.
Subcellular Location: Endoplasmic reticulum membrane {ECO:0000250}; Single-pass type II membrane protein {ECO:0000250}. Golgi apparatus membrane {ECO:0000250}; Single-pass type II membrane protein {ECO:0000250}. Lipid droplet {ECO:0000250}.
KEGG pathways: Ether lipid metabolism; Glycerophospholipid metabolism; Metabolic pathways
Reactome pathways: Acyl chain remodelling of PC
GO function: 1-acylglycerol-3-phosphate O-acyltransferase activity (IEA); 1-acylglycerophosphocholine O-acyltransferase activity (IEA); 1-alkylglycerophosphocholine O-acetyltransferase activity (IEA); calcium ion binding (IEA)
GO process: phospholipid biosynthetic process (IEA)
GO component: endoplasmic reticulum (IEA); Golgi apparatus (IEA); integral component of membrane (IEA); lipid particle (IEA)
Domains: EF-Hand 1, calcium-binding site; EF-hand domain; EF-hand domain pair; Phospholipid/glycerol acyltransferase

Together, these records describe lpcat2, lysophosphatidylcholine acyltransferase 2 (Danio rerio).